ATL3
Organism: Homo sapiens

Complexes listed under this subunit:
ATL3 x2 [PDB; PDB:6xjo, PDB:5vgr]